Organism: Bos taurus
Type: enzyme
EC: 1.8.3.2
General function: Involved in electron carrier activity
Specific function: Oxidoreductase involved in disulfide bond formation in the endoplasmic reticulum. Efficiently reoxidizes P4HB/PDI, the enzyme catalyzing protein disulfide formation, in order to allow P4HB to sustain additional rounds of disulfide formation. Following P4HB reoxidation, passes its electrons to molecular oxygen via FAD, leading to the production of reactive oxygen species (ROS) in the cell. Required for the proper folding of immunoglobulins. Plays an important role in ER stress-induced, CHOP-dependent apoptosis by activating the inositol 1,4,5-trisphosphate receptor IP3R1 (By similarity).

Associated metabolites
FAD

Protein: ERO1-like protein alpha (gene ERO1L, UniProt A5PJN2, BMDBP00904)